Organism: Archaeoglobus fulgidus (strain ATCC 49558 / DSM 4304 / JCM 9628 / NBRC 100126 / VC-16)

Member: GTP-dependent dephospho-CoA kinase, gene AF_1115, UniProt O29150, EC 2.7.1.237
  3'-dephospho-CoA + GTP = GDP + CoA + H(+) [RHEA:61156]
  Function: Catalyzes the GTP-dependent phosphorylation of the 3'-hydroxyl group of dephosphocoenzyme A to form coenzyme A (CoA).
  Evidence for the pathway: by sequence model
Member: 2-dehydropantoate 2-reductase, gene AF_1695, UniProt O28578, EC 1.1.1.169
  2-dehydropantoate + NADH + H(+) => (R)-pantoate + NAD(+) [RHEA:61292]
  2-dehydropantoate + NADPH + H(+) => (R)-pantoate + NADP(+) [RHEA:16233]
  Location: Cytoplasm
  Function: Catalyzes the NAD(P)H-dependent reduction of ketopantoate into pantoic acid.
  Evidence for the pathway: by similarity
Member: Phosphopantetheine adenylyltransferase, gene coaD (AF_2206), UniProt O28077, EC 2.7.7.3
  (R)-4'-phosphopantetheine + ATP + H(+) = 3'-dephospho-CoA + diphosphate [RHEA:19801]
  Location: Cytoplasm
  Function: Reversibly transfers an adenylyl group from ATP to 4'-phosphopantetheine, yielding dephospho-CoA (dPCoA) and pyrophosphate.
  Evidence for the pathway: by sequence model
Member: Probable L-aspartate decarboxylase, gene mfnA (AF_2004), UniProt O28275, EC 4.1.1.11
  L-aspartate + H(+) = beta-alanine + CO2 [RHEA:19497]
  Cofactors: pyridoxal 5'-phosphate
  Evidence for the pathway: by sequence model

Pathway: coenzyme A biosynthesis (cofactor biosynthesis) in Archaeoglobus fulgidus (strain ATCC 49558 / DSM 4304 / JCM 9628 / NBRC 100126 / VC-16).
